Curated chemical-gene interactions, Comparative Toxicogenomics Database
Organism: Bothrops asper

Interactions in context:
- PLA2G2A protein results in increased secretion of the compound (PMID 31811862)

Compound: 12-Hydroxy-5,8,10,14-eicosatetraenoic Acid (MeSH D019377)
